# tRNA containing uridine at position 54
KEGG compound C01764
Also called: tRNA UpsiC

Properties
* Formula: C9H13N2O9P(C5H8O6PR)n(C5H8O6PR)n

Reactions
* S-Adenosyl-L-methionine + tRNA containing uridine at position 54 <=> S-Adenosyl-L-homocysteine + tRNA containing ribothymidine at position 54 (R00594, EC 2.1.1.35)
* 5,10-Methylenetetrahydrofolate + tRNA containing uridine at position 54 + FADH2 <=> Tetrahydrofolate + tRNA containing ribothymidine at position 54 + FAD (R03704, EC 2.1.1.74)
* 5,10-Methylenetetrahydrofolate + tRNA containing uridine at position 54 + NADH + H+ <=> Tetrahydrofolate + tRNA containing ribothymidine at position 54 + NAD+ (R12548, EC 2.1.1.74)

Comment
* Generic compound in reaction hierarchy
* uridine (U) at position 54, pseudouridine (psi) at position 55 and cytidine (C) at position 56

Cross-references
* PubChem: 4897
